3-iodo-L-tyrosine(in) = 3-iodo-L-tyrosine(out)
Rhea reaction RHEA:82883

Left side:
- 3-iodo-L-tyrosine [3-iodo-L-tyrosine zwitterion] (inside): CHEBI:59898; formula C9H10INO3, charge 0; SMILES [NH3+][C@@H](Cc1ccc(O)c(I)c1)C(=O)[O-]
Right side:
- 3-iodo-L-tyrosine [3-iodo-L-tyrosine zwitterion] (outside): CHEBI:59898; formula C9H10INO3, charge 0; SMILES [NH3+][C@@H](Cc1ccc(O)c(I)c1)C(=O)[O-]
Reaction SMILES (left to right): [NH3+][C@@H](CC1=CC=C(O)C(I)=C1)C(=O)[O-]>>[NH3+][C@@H](CC1=CC=C(O)C(I)=C1)C(=O)[O-]
Status: approved, transport across a membrane, chemically balanced.

Enzymes curated in Swiss-Prot (16 proteins, 8 organisms):
- Homo sapiens (Human): SLC43A1, Large neutral amino acids transporter small subunit 3 (O75387; experimental; PMID:26305885); SLC16A2, Monocarboxylate transporter 8 (P36021; experimental; PMID:38661522); SLC43A2, Large neutral amino acids transporter small subunit 4 (Q8N370; experimental; PMID:26305885); SLC7A8, Large neutral amino acids transporter small subunit 2 (Q9UHI5; experimental; PMID:26305885)
- Bos taurus (Bovine): SLC43A2, Large neutral amino acids transporter small subunit 4 (Q0VCM6; by similarity)
- Danio rerio (Zebrafish) (Brachydanio rerio): slc16a2, Monocarboxylate transporter 8 (G8XYX6; by similarity)
- Mus musculus (Mouse): Slc16a2, Monocarboxylate transporter 8 (O70324; by similarity); Slc43a1, Large neutral amino acids transporter small subunit 3 (Q8BSM7; by similarity); Slc43a2, Large neutral amino acids transporter small subunit 4 (Q8CGA3; by similarity); Slc7a8, Large neutral amino acids transporter small subunit 2 (Q9QXW9; by similarity)
- Oryctolagus cuniculus (Rabbit): SLC7A8, Large neutral amino acids transporter small subunit 2 (Q9N1Q4; by similarity)
- Pongo abelii (Sumatran orangutan) (Pongo pygmaeus abelii): SLC7A8, Large neutral amino acids transporter small subunit 2 (Q5RAE3; by similarity); SLC43A2, Large neutral amino acids transporter small subunit 4 (Q5RF58; by similarity)
- Rattus norvegicus (Rat): SLC16A2, Monocarboxylate transporter 8 (Q8K1P8; by similarity); Slc7a8, Large neutral amino acids transporter small subunit 2 (Q9WVR6; by similarity)
- Xenopus tropicalis (Western clawed frog) (Silurana tropicalis): slc43a2, Large neutral amino acids transporter small subunit 4 (A4IHK6; by similarity)

Literature: PMID:38661522
